Receptor: TGFBR1
Organism: Homo sapiens
Protein name: TGF-beta receptor type-1

Ligands in cell-cell communication lists:
- TGFB1 (Transforming growth factor beta-1 proprotein): listed by Baccin 2019 (via LIANA), CellCall (via LIANA), CellTalkDB, ConnectomeDB2025, EMBRACE (via LIANA), Guide to Pharmacology (via LIANA), HPMR (via LIANA), Kirouac 2010 (via LIANA), LRdb, NicheNet v1, NicheNet v2, OmniPath ligrecextra, Pavlicev 2017, Qiao 2014, Ramilowski 2015, Raredon 2019, connectomeDB2020, iTALK; secreted ligand; literature supported; stimulation; growth factor; TGFB; PMID 12809600, 8235612, 39095854, 40011426, 7852346, 20207738, 11323414, 10187774, 8047140, 26194464, 22703233, 15597342, 7706250, 22326956
- TGFB2 (Transforming growth factor beta-2 proprotein): listed by Baccin 2019 (via LIANA), CellCall (via LIANA), CellTalkDB, EMBRACE (via LIANA), Guide to Pharmacology (via LIANA), HPMR (via LIANA), Kirouac 2010 (via LIANA), LRdb, NicheNet v1, NicheNet v2, OmniPath ligrecextra, Pavlicev 2017, Qiao 2014, Ramilowski 2015, Raredon 2019, connectomeDB2020, iTALK; secreted ligand; literature supported; stimulation; growth factor; TGFB; PMID 12809600, 11157754, 10187774, 22326956, 7608141, 11157750
- TGFB3 (Transforming growth factor beta-3 proprotein): listed by Baccin 2019 (via LIANA), CellCall (via LIANA), CellTalkDB, ConnectomeDB2025, EMBRACE (via LIANA), Guide to Pharmacology (via LIANA), Kirouac 2010 (via LIANA), LRdb, NicheNet v1, NicheNet v2, OmniPath ligrecextra, Pavlicev 2017, Qiao 2014, Ramilowski 2015, Raredon 2019, connectomeDB2020, iTALK; secreted ligand; literature supported; stimulation; growth factor; TGFB; PMID 11850637, 21423151, 12607775, 12060054, 10187774, 18243111, 7852346
- GDF9 (Growth/differentiation factor 9): listed by Baccin 2019 (via LIANA), CellTalkDB, Cellinker (via LIANA), ConnectomeDB2025, EMBRACE (via LIANA), Guide to Pharmacology (via LIANA), LRdb, NicheNet v1, NicheNet v2, OmniPath ligrecextra, Ramilowski 2015, connectomeDB2020, iTALK; secreted ligand; literature supported; stimulation; PMID 14514671, 14684852, 27252362
- GNB3 (Guanine nucleotide-binding protein G(I)/G(S)/G(T) subunit beta-3): listed by Baccin 2019 (via LIANA), CellTalkDB, Cellinker (via LIANA), EMBRACE (via LIANA), LIANA consensus, LRdb, OmniPath ligrecextra, Ramilowski 2015, iTALK; literature supported; PMID 15761153
- CGN (Cingulin): listed by CellTalkDB, EMBRACE (via LIANA), LIANA consensus, LRdb, OmniPath ligrecextra, Ramilowski 2015, iTALK; putative; PMID 32196115
- BMP8A (Bone morphogenetic protein 8A): listed by ConnectomeDB2025, LIANA consensus, NicheNet v2, connectomeDB2020; secreted ligand; PMID 28465413
- BMP15 (Bone morphogenetic protein 15): listed by Cellinker (via LIANA), LIANA consensus, NicheNet v2
- GDF10 (Growth/differentiation factor 10): listed by ConnectomeDB2025, Guide to Pharmacology (via LIANA), OmniPath ligrecextra; inferred from the human pair; stimulation; PMID 21518866
- GDF11 (Growth/differentiation factor 11): listed by ConnectomeDB2025, NicheNet v1, NicheNet v2; inferred from the human pair; predicted; PMID 16845371
- MSTN (Growth/differentiation factor 8): listed by ConnectomeDB2025, NicheNet v1, NicheNet v2; predicted; PMID 25641196
- OCLN (Occludin): listed by Cellinker (via LIANA), NicheNet v1, NicheNet v2; predicted
- UBA52 (Ubiquitin-ribosomal protein eL40 fusion protein): listed by LRdb, OmniPath ligrecextra, iTALK; PMID 15761153
- GDF1 (Embryonic growth/differentiation factor 1): listed by Guide to Pharmacology (via LIANA), OmniPath ligrecextra; stimulation
- GDF3 (Growth/differentiation factor 3): listed by Guide to Pharmacology (via LIANA), OmniPath ligrecextra; stimulation
- GDF7 (Growth/differentiation factor 7): listed by Guide to Pharmacology (via LIANA), OmniPath ligrecextra; stimulation
- RPS27A (Ubiquitin-ribosomal protein eS31 fusion protein): listed by LRdb, OmniPath ligrecextra; PMID 15761153
- UBB (Polyubiquitin-B): listed by LRdb, OmniPath ligrecextra; PMID 15761153
- UBC (Polyubiquitin-C): listed by LRdb, OmniPath ligrecextra
- ACVRL1 (Activin receptor type-1-like): listed by Cellinker (via LIANA)
- CCN2 (CCN family member 2): listed by ConnectomeDB2025; PMID 39095854
- CDH5 (Cadherin-5): listed by NicheNet v1; predicted
- CRIPTO (Protein Cripto): listed by ConnectomeDB2025; PMID 28126904
- EFNA1 (Ephrin-A1): listed by NicheNet v1; predicted
- EFNA2 (Ephrin-A2): listed by NicheNet v1; predicted
- EFNA3 (Ephrin-A3): listed by NicheNet v1; predicted
- EFNA4 (Ephrin-A4): listed by NicheNet v1; predicted
- EFNA5 (Ephrin-A5): listed by NicheNet v1; predicted
- F11R (Junctional adhesion molecule A): listed by NicheNet v1; predicted
- NLGN3 (Neuroligin-3): listed by NicheNet v1; predicted
- NTN1 (Netrin-1): listed by NicheNet v1; predicted
- NTN3 (Netrin-3): listed by NicheNet v1; predicted
- PSEN1 (Presenilin-1): listed by NicheNet v1; predicted
- Polyethylene glycol: listed by MetaLinksDB; metabolite binding; score 800
- Sulfate: listed by MetaLinksDB; metabolite binding; score 815
- THBS1 (Thrombospondin-1): listed by ConnectomeDB2025; PMID 39304722
- beta-Sitostenone: listed by MetaLinksDB; metabolite binding; score 800